trimethylamine N-oxide (TMAO) reductase (SEED subsystem)

Functional roles, each with the reactions it catalyses.

Biotin sulfoxide reductase (EC 1.-.-.-)
  rxn08178: NADH + H+ + d-biotin d-sulfoxide => H2O + NAD + BIOT
  rxn08179: NADPH + H+ + d-biotin d-sulfoxide => H2O + NADP + BIOT
Cytochrome c-type protein NapC
  rxn10120: H+ [outside] + Nitrate [inside] + Ubiquinol-8 [inside] <=> H2O [inside] + Nitrite [inside] + Ubiquinone-8 [inside]
Cytochrome c-type protein TorC
  rxn10127: H+ [inside] + (CH3)3NO [inside] + Menaquinol 8 [outside] => H2O [inside] + (CH3)3N [inside] + Menaquinone 8 [outside]
  rxn10128: H+ [inside] + (CH3)3NO [inside] + 2-Demethylmenaquinol 8 [outside] => H2O [inside] + (CH3)3N [inside] + 2-Demethylmenaquinone 8 [outside]
Cytochrome c-type protein TorY
  rxn10127: H+ [inside] + (CH3)3NO [inside] + Menaquinol 8 [outside] => H2O [inside] + (CH3)3N [inside] + Menaquinone 8 [outside]
  rxn10128: H+ [inside] + (CH3)3NO [inside] + 2-Demethylmenaquinol 8 [outside] => H2O [inside] + (CH3)3N [inside] + 2-Demethylmenaquinone 8 [outside]
Trimethylamine-N-oxide reductase (EC 1.6.6.9)
  rxn10127: H+ [inside] + (CH3)3NO [inside] + Menaquinol 8 [outside] => H2O [inside] + (CH3)3N [inside] + Menaquinone 8 [outside]
  rxn10128: H+ [inside] + (CH3)3NO [inside] + 2-Demethylmenaquinol 8 [outside] => H2O [inside] + (CH3)3N [inside] + 2-Demethylmenaquinone 8 [outside]

Class: Respiration > Electron accepting reactions